Reactions and enzymes of one metabolic pathway
1. p-nitrobenzaldehyde + NAD+ + H2O = p-nitrobenzoate + NADH
   enzyme: aminobutyraldehyde dehydrogenase (EC 1.2.1.19) [Homo sapiens ALDH1A1, ALDH9A1, ALDH2; Mus musculus Aldh1a1, Aldh9a1, Aldh2; Escherichia coli K-12 patD, puuC; Arabidopsis thaliana ALDH10A8, ALDH10A9]; lactaldehyde dehydrogenase (EC 1.2.1.22) [Escherichia coli K-12 aldA]; succinate-semialdehyde dehydrogenase (NAD+) (EC 1.2.1.24) [Homo sapiens ALDH2, ALDH5A1; Mus musculus Aldh2, Aldh5a1; Escherichia coli K-12 puuC; Arabidopsis thaliana ALDH5F1]; aryl-aldehyde dehydrogenase (EC 1.2.1.29); aldehyde dehydrogenase (NAD+) (EC 1.2.1.3) [Homo sapiens ALDH1A1, ALDH1B1, ALDH3A2, ALDH3B2, ALDH7A1, ALDH9A1, ALDH2; Mus musculus Aldh1a1, Aldh1a7, Aldh1b1, Aldh3a2, Aldh3b2, Aldh3b3, Aldh7a1, Aldh9a1, Aldh2; Saccharomyces cerevisiae S288C ALD2, ALD3, HFD1; Arabidopsis thaliana ALDH22A1, ALDH2B4, ALDH2B7, ALDH2C4, ALDH3F1, ALDH3H1, ALDH3I1, ALDH7B4; Bacillus subtilis subsp. subtilis str. 168 ywdH, aldX, dhaS, aldY]; aminomuconate-semialdehyde dehydrogenase (EC 1.2.1.32) [Homo sapiens ALDH8A1; Mus musculus Aldh8a1]; aldehyde dehydrogenase [NAD(P)+] (EC 1.2.1.5) [Homo sapiens ALDH3A1, ALDH3B1; Mus musculus Aldh3a1, Aldh3b1; Saccharomyces cerevisiae S288C ALD4]; salicylaldehyde dehydrogenase (EC 1.2.1.65); betaine-aldehyde dehydrogenase (EC 1.2.1.8) [Homo sapiens ALDH7A1; Mus musculus Aldh7a1; Escherichia coli K-12 betA, betB; Arabidopsis thaliana ALDH10A8, ALDH10A9; Bacillus subtilis subsp. subtilis str. 168 gbsA]; L-glutamate gamma-semialdehyde dehydrogenase (EC 1.2.1.88) [Homo sapiens ALDH4A1; Mus musculus Aldh4a1; Saccharomyces cerevisiae S288C PUT2; Escherichia coli K-12 putA; Arabidopsis thaliana ALDH12A1; Bacillus subtilis subsp. subtilis str. 168 putC, rocA]
   note: This is a specific substrate instance of the generic reaction EC 1.2.1.29.; natural substrates
   ids: MetaCyc R363-RXN; SABIO-RK 6962; BRENDA BS189174
2. 4-nitrotoluene + dioxygen + reduced ferredoxin [iron-sulfur] cluster + H+ = 4-nitrobenzyl alcohol + oxidized ferredoxin [iron-sulfur] cluster + H2O
   enzyme:  (EC 1.14.15)
   note: natural substrates, generic, protein
   ids: MetaCyc R361-RXN
3. 4-nitrobenzyl alcohol + O2 = 4-nitrobenzaldehyde + H2O2
   enzyme:  (EC 1.1.3); aryl-alcohol oxidase (EC 1.1.3.7); galactose oxidase (EC 1.1.3.9)
   note: natural substrates
   ids: MetaCyc R362-RXN; BRENDA BS257697
Gene names in square brackets are Swiss-Prot proteins with that EC number.

Pathway: 4-nitrotoluene degradation I (MetaCyc pathway; reactions matched in BKMS-react)